Curated chemical-gene interactions, Comparative Toxicogenomics Database
Organism: organism not stated

Interactions in context:
- the compound inhibits the reaction [BDNF protein binds to NTRK2 protein] (PMID 28966252)

Compound: 1,8-heptadecadiene-4,6-diyne-3,10-diol (MeSH C056818)
